Reaction: (2E,6E,10E)-geranylgeranyl diphosphate = (+)-kolavenyl diphosphate
Mass and charge balanced.
Compounds:
- (2E,6E,10E)-geranylgeranyl diphosphate (MNXM728266; chebi:58756), C20H33O7P2, charge -3, SMILES CC(C)=CCC/C(C)=C/CC/C(C)=C/CC/C(C)=C/COP(=O)([O-])OP(=O)([O-])[O-]
- (+)-kolavenyl diphosphate (MNXM745488; chebi:138311), C20H33O7P2, charge -3, SMILES CC1=CCC[C@H]2[C@](C)(CC/C(C)=C/COP(=O)([O-])OP(=O)([O-])[O-])[C@@H](C)CC[C@]12C

The same reaction in each source database:
- KEGG: Geranylgeranyl diphosphate <=> (+)-Kolavenyl diphosphate
- MetaCyc: geranylgeranyl diphosphate => (+)-kolavenyl diphosphate
- Rhea: (2E,6E,10E)-geranylgeranyl diphosphate = (+)-kolavenyl diphosphate
- ModelSEED: Geranylgeranyl diphosphate = (+)-kolavenyl diphosphate

Names: (+)-kolavenyl-diphosphate lyase (ring-opening); (+)-kolavenyl diphosphate synthase
EC numbers: 5.5.1.29 ((+)-kolavenyl diphosphate synthase)
Source identifiers: KEGG R11870, MetaCyc RXN-18977, Rhea 54676, ModelSEED rxn44163
MetaNetX MNXR170339
